Avermectin B1a aglycone + dTDP-L-oleandrose <=> Avermectin B1a monosaccharide + dTDP
KEGG reaction R06488

Equation
Avermectin B1a aglycone + dTDP-L-oleandrose <=> Avermectin B1a monosaccharide + dTDP

Compounds
* dTDP (C00363, C10H16N2O11P2)
* dTDP-L-oleandrose (C11921, C17H28N2O14P2)
* Avermectin B1a aglycone (C11979, C34H48O8)
* Avermectin B1a monosaccharide (C11981, C41H60O11)

Substrate-product pairs
* dTDP / dTDP-L-oleandrose (RC00005)
* Avermectin B1a aglycone / Avermectin B1a monosaccharide (RC00049)

Pathways
* Biosynthesis of 12-, 14- and 16-membered macrolides (map00522)
* Metabolic pathways (map01100)
* Biosynthesis of secondary metabolites (map01110)

Modules
* Avermectin biosynthesis, 2-methylbutanoyl-CoA/isobutyryl-CoA => 6,8a-Seco-6,8a-deoxy-5-oxoavermectin 1a/1b aglycone => avermectin A1a/B1a/A1b/B1b (M00777)

Enzymes
* (EC 2.4.1.-)

Orthologs
* dTDP-L-oleandrosyltransferase (aveBI, K14375)

Comment
* glycosyl transferase,AveB1
